ZNF565: pathway-derived functional interactions
Reactome functional interaction network. Organism: Homo sapiens.

ZNF565 is acted on by [expression control] SIX5.